A biochemical reaction

[Equation]
CTP + 8-Amino-3,8-dideoxy-D-manno-octulosonate <=> Diphosphate + CMP-8-amino-3,8-dideoxy-beta-D-manno-octulosonate

[Compounds]
  Diphosphate (C00013, H4P2O7)
  CTP (C00063, C9H16N3O14P3)
  8-Amino-3,8-dideoxy-D-manno-octulosonate (C21333, C8H15NO7)
  CMP-8-amino-3,8-dideoxy-beta-D-manno-octulosonate (C21334, C17H27N4O14P)

[Substrate-product pairs]
  8-Amino-3,8-dideoxy-D-manno-octulosonate / CMP-8-amino-3,8-dideoxy-beta-D-manno-octulosonate (RC00152)

The reaction described above: CTP:8-amino-3,8-dideoxy-D-manno-octulosonate cytidylyltransferase
KEGG reaction R11396

[Enzymes]
  8-amino-3,8-dideoxy-manno-octulosonate cytidylyltransferase (EC 2.7.7.90)

[Orthologs]
  3-deoxy-manno-octulosonate cytidylyltransferase (CMP-KDO synthetase) (kdsB, K00979): Arabidopsis CKS; E. coli kdsB
